formation of neutrophil extracellular traps (NETs)
Key event 1899, AOP-Wiki

Level of organisation: Cellular

Part of:
- Dysregulated prolonged Toll Like Receptor 9 (TLR9) activation leading to Multi Organ Failure involving Acute Respiratory Distress Syndrome (ARDS) (AOP 377, as key event)